microRNAs in Mycobacterial Infection: Modulation of Host Immune Response and Apoptotic Pathways
microRNAs in Mycobacterial Infection: Modulation of Host Immune Response and Apoptotic Pathways. Riddhi Girdhar Agarwal, et al. Immune Netw. 2019 Oct;19(5):e30. PMC6829074, F2

. Immunomodulation of macrophages through miRs. A schematic diagram represents different miRs and their target genes, which allows M. tuberculosis to mitigate the immune response through modulation of TLR and IFN-γ pathway. The ligation of mycobacterial ligands to TLRs leads to the interaction of MyD88 with IRAK4 and IRAK1. IRAK4 auto-phosphorylates and activates IRAK1. This promotes the activation of TRAF6, which further activates TAK1. TAK1 gives rise to canonical IKK complex by phosphorylating IKKα and IKKβ, which phosphorylates components of the transcription factor NF-κB such as IκBα, p50, and p65. TAK1-mediated activation of NF-κB transcription factors drives the production of pro-inflammatory cytokines such as IL-12 and TNF-α. In another pathway, IFN-γ acts as a principal mediator of macrophage activation, which modulates pro-inflammatory cytokine production and induces production of anti-inflammatory molecules. Upon ligand binding, oligomerization and transphosphorylation of IFN-γ receptors (IFNR1 and IFNR2) activate JAK1 and JAK2, which creates a docking site for STAT1. STAT1 homodimerizes upon phosphorylation (P) in an antiparallel configuration, forming a complex γ-activated factor, which translocates to the nucleus and binds to the γ-activated site, located at the promoters of primary response genes, increasing their transcription, like IL-1Ra and IL-18BP. SOCS proteins negatively regulate the IFN-γ pathway by inhibiting JAKs and STAT1 phosphorylation.

Text mining of the figure suggests these Homo sapiens genes: MIR1178, MYD88, IRAK1, IRAK4, TRAF6, IL18BP
